Causal activity model. Organism: Mus musculus.

1. activity of Npr2 [PMID 30275816]
   part of: vestibulocochlear nerve development [PMID 30275816]

2. activity of Npr2 [PMID 30275816]
   part of: sensory perception of sound [PMID 30275816]

3. activity of Npr2 [PMID 30275816]
   part of: startle response [PMID 30275816]
Other statements:
- Npr2
- molecular_function
- vestibulocochlear nerve development

Gene products: Npr2

Model: Npr2 mouse PMID:30275816